A compound

[Properties]
  Formula: C13H11Cl2NO2
  Exact mass: 283.0167
  Mol weight: 284.13

[Classification]
  Pesticides > Pesticides > Fungicides > Dicarboximide fungicides

Name of this compound: Procymidone
KEGG compound C10986

[Cross-references]
  CAS: 32809-16-8
  PubChem: 13169
  ChEBI: 8450
  NIKKAJI: J1.886D
